PARP8 (Homo sapiens): relations recorded in Comparative Toxicogenomics Database
Gene-to-gene relations here were derived automatically, often by joining two papers through a shared chemical. They need not mean that one gene acts on the other.

PARP8 has its expression controlled by NOG [PMID 27188386].
PARP8 is affected by (-)-epigallocatechin 3-gallate [PMID 22079256]; 17beta-estradiol [PMID 31614463]; 4,4'-sulfonyldiphenol [PMID 31601247]; FR900359 [PMID 37730182]; N(alpha)-methyl-L-tryptophan [PMID 31054353]; aflatoxin B1 [PMID 27153756]; aldehyde [PMID 25014914]; aristolochic acid A [PMID 33212167]; benzo[a]pyrene [PMID 27901495]; bisphenol A [PMID 31601247]; butanal [PMID 26079696]; calcitriol [PMID 26485663]; cyclosporin A [PMID 20106945]; dorsomorphin [PMID 27188386]; entinostat [PMID 26272509, 27188386]; fulvestrant [PMID 31601247]; methylmercury chloride [PMID 28001369]; nickel atom [PMID 25583101]; paracetamol [PMID 26690555]; pentanal [PMID 26079696]; phenethyl isothiocyanate [PMID 26678675]; potassium chromate [PMID 22079256]; propanal [PMID 26079696]; silicon dioxide [PMID 25351596, 25895662]; sodium arsenite [PMID 34032870].
PARP8 is affected by trichostatin A [PMID 26272509, 27188386]; valproic acid [PMID 23179753, 24383497, 26272509, 27188386, 28001369, 29154799].